Protoverine
KEGG compound C10817

Properties
- Formula: C27H43NO9
- Exact mass: 525.2938
- Mol weight: 525.63

Classification
- Phytochemical compounds > Alkaloids > Alkaloids derived by amination reactions > Steroid alkaloids

Cross-references
- CAS: 76-45-9
- PubChem: 13000
- ChEBI: 8596
- KNApSAcK: C00002258
- J-GLOBAL: J13.926B
